Possible Homo sapiens genes, matched automatically to the figure's text: BAX, CCND1, CDK4, CDH2, CDH1

Caption: Schematic diagram of the potential molecular mechanism of anticancer effects of SLT on ovarian cancer. →: activation; ⊥: inhibition.
Paper: Ethanol Extracts of Solanum lyratum Thunb Regulate Ovarian Cancer Cell Proliferation, Apoptosis, and Epithelial-to-Mesenchymal Transition (EMT) via the ROS-Mediated p53 Pathway. Chen Zhang, et al. J Immunol Res. 2021;2021:5569354. PMC8035038, F8
Pathway figure: Potential molecular mechanism of anticancer effects of SLT on ovarian cancer
